Trpc7 (MGI:MGI:1349470)
GO-CAM causal activity model. Organism: Mus musculus.

Annotated activities:
- Trpc7 has calcium channel activity [PMID 10488066]
- Trpc7 acts causally upstream of or within calcium ion transport [PMID 10488066]
- Trpc7 acts causally upstream of or within manganese ion transport [PMID 10488066]
Other statements:
- Trpc7 (located in membrane) [PMID 10488066]